One subsystem of Human-GEM, a genome-scale metabolic model of Homo sapiens: 2 reactions and 2 genes.

- FAD + H2O -> AMP + FMN + 2 H+ in the extracellular. FAD Diphosphatase (EC 3.6.1.18), encoded by NT5E. PMID 36309091. Rhea 13890; KEGG R00160; MetaNetX MNXR198816.
- 4 Fe2+ + 4 H+ + O2 -> 4 Fe3+ + 2 H2O in the cytosol. Ferroxidase (EC 1.16.3.1), encoded by HEPH. Rhea 11148; KEGG R00078; MetaNetX MNXR99561. https://books.google.se/books/about/Advanced_Nutrition_and_Human_Metabolism.html?id=6CBrPX8oIX8C Sareen S. Gropper, Jack L. Smith, James L. Groff (2009) Advanced nutrition and human metabolism, Wadsworth cengage learning, 5th edition, page 472-476.

Subsystem: Vitamin B2 metabolism